Reaction: Glutamyl-Leucine [side 1] = Glutamyl-Leucine [side 2]
Mass and charge balanced. Transport between compartments.

The same reaction in each source database:
- BiGG: Glutamyl-Leucine [model boundary] = Glutamyl-Leucine [extracellular]

Names: Exchange of GluLeu

Source identifiers: BiGG EX_gluleu_e
MetaNetX MNXR156780
